Pathway figure: Innate Immunity in Fruit Flies: A Textbook Example of Genomic Recycling
Paper: Innate Immunity in Fruit Flies: A Textbook Example of Genomic Recycling. Shubha Govind, et al. PLoS Biol. 2004 Aug;2(8):e276. PMC509316, F2
Text mining of the figure suggests these Drosophila melanogaster genes: imd, GNBP3, Dif, Dredd, rip

Caption: Toll is activated by the processed Spätzle (left). Toll activation leads to intracellular signaling via cytoplasmic proteins Tube and Pelle, leading to the degradation of Cactus and nuclear localization of NF-κB proteins Dorsal and Dif. These transcription factors bind to promoters of target genes, such as drosomycin, activating their transcription. The NF-κB protein for the Imd pathway, Relish, activates diptericin transcription. The signaling events resulting in Dorsal/Dif/Relish activation in the fly are “recycled” in mammals in the activation of mammalian NF-κB. See reviews and for more details.
